Demethylspheroidene (cpd14628) in ModelSEED biochemistry

formula C40H58O, charge 0, mass 554.0; SMILES CC(C)=CCC/C(C)=C/CC/C(C)=C/C=C/C(C)=C/C=C/C=C(C)/C=C/C=C(C)/C=C/C=C(C)/C=C/CC(C)(C)O; InChIKey IKOGZSUEGBDVQU-XZXJNJSQSA-N

Synonyms: (3E)-3,4-didehydro-1,2,7',8'-tetrahydro-psi,psi-caroten-1-ol; (4E,6E,8E,10E,12E,14E,16E,18E,20E,22E,26E)-2,6,10,14,19,23,27,31-octamethyldotriaconta-4,6,8,10,12,14,16,18,20,22,26,30-dodecaen-2-ol

KEGG C15898; MetaCyc CPD-11464; ChEBI 62505

Formed in:
- Chloroxanthin <=> 2 H+ + Demethylspheroidene (rxn15686, EC 1.3.99.27)
- O2 + Chloroxanthin + Donor-H2 <=> 2 H2O + Demethylspheroidene + Acceptor (rxn21020, EC 1.14.99.-, 1.14.99.M7)
- Chloroxanthin + Sulfur-Acceptors <=> 2 H+ + Demethylspheroidene + Donor-H2 (rxn54646)
Consumed in:
- H2 + Demethylspheroidene => Chloroxanthin (rxn07365, EC 1.14.99.-)
- S-Adenosyl-L-methionine + Demethylspheroidene <=> S-Adenosyl-homocysteine + H+ + Spheroidene (rxn07366, EC 2.1.1.210)
- O2 + Demethylspheroidene + Reduced-ferredoxins <=> H2O + demethylspheroidenone + Oxidized-ferredoxins (rxn21023, EC 1.14.15.-)
- 2 O2 + 4 H+ + Demethylspheroidene + 4 Reduced-ferredoxins <=> 3 H2O + demethylspheroidenone + 4 Oxidized-ferredoxins (rxn43936)